NAD/NADP-NADH/NADPH cytosolic interconversion (yeast)

Organism: Saccharomyces cerevisiae S288C
Source: YeastCyc 27.5

Reactions in order:
1. NAD+ + ATP => H+ + NADP+ + ADP (EC 2.7.1, 2.7.1.23; NAD-KIN-RXN)
   enzyme: NAD(+) kinase, encoded by UTR1 (YJR049C); activated by Mg2+, Mn2+, Zn2+; inhibited by p-chloromercuribenzoate, mercuric chloride, NADPH; Km ATP 600 µM, NAD+ 500 µM; evidence: experimental, PMID 11425472, 8662826, 16680368, 15978040, 16760478
   enzyme: NAD(+) kinase, encoded by POS5 (YPL188W); Km ATP 890 µM, NAD+ 5300 µM; evidence: experimental, PMID 12727869, 12912900, 20889970, 16621727, 16680368, 19158096. Note: Vmax/Km (NAD) = 0.98  Vmax/Km (ATP) = 3.9
   enzyme: NAD(+) kinase, encoded by YEF1 (YEL041W); activated by Co2+, Mg2+, Ca2+, Mn2+; inhibited by Na+, mercuric chloride, Zn2+, Cu2+, Fe2+, Li+; Km ATP 170 µM, NAD+ 1900 µM; evidence: experimental, PMID 15978040
2. D-glucopyranose 6-phosphate + NADP+ => 6-phospho D-glucono-1,5-lactone + NADPH + H+ (EC 1.1.1.49; GLU6PDEHYDROG-RXN)
   enzyme: glucose-6-phosphate dehydrogenase, encoded by ZWF1 (YNL241C); evidence: experimental, PMID 2269430, 11557322, 12584194
3. D-threo-isocitrate + NADP+ <=> 2-oxoglutarate + CO2 + NADPH (EC 1.1.1.42; ISOCITDEH-RXN)
   enzyme: NADP-dependent isocitrate dehydrogenase, encoded by IDP3 (YNL009W), IDP1 (YDL066W)
   enzyme: NADP-dependent isocitrate dehydrogenase, encoded by IDP2 (YLR174W); inhibited by 2-oxoglutarate (competitive); Km 2-oxoglutarate 200 µM, NADPH 40 µM, NADP+ 20 µM, D-threo-isocitrate 220 µM; evidence: experimental, PMID 8068643, 15574419
   follows step 1
4. acetaldehyde + NADP+ + H2O => acetate + NADPH + 2 H+ (EC 1.2.1.4; RXN0-3962)
   enzyme: acetaldehyde:NADP+ oxidoreductase, encoded by ALD6 (YPL061W); evidence: experimental, PMID 9392076, 12586697
   follows step 1
5. NADH + ATP => H+ + NADPH + ADP (EC 2.7.1, 2.7.1.86; NADH-KINASE-RXN)
   enzyme: NADH kinase, encoded by POS5 (YPL188W); Km ATP 450 µM, NADH 490 µM; evidence: experimental, PMID 12727869, 12912900, 20889970, 16621727, 16680368, 19158096. Note: Vmax/Km (NAD) = 121  Vmax/Km (ATP) = 99.1
   enzyme: NADH kinase, encoded by YEF1 (YEL041W); activated by Mg2+, Ca2+, Mn2+, Co2+; inhibited by Cu2+, Li+, Zn2+, Na+, mercuric chloride, Fe2+; Km NADH 2000 µM; evidence: experimental, PMID 15978040
   enzyme: NADH kinase, encoded by UTR1 (YJR049C); activated by Mn2+, Zn2+, Mg2+; inhibited by NADPH, p-chloromercuribenzoate, mercuric chloride; Km NADH 3900 µM; evidence: experimental, PMID 11425472, 15978040

Genes (8): UTR1, POS5, YEF1, ZWF1, IDP3, IDP2, IDP1, ALD6

Identifier: PWY-7268
Pathway class: NAD Metabolism
Part of: superpathway of NAD/NADP - NADH/NADPH interconversion (yeast)
Linked pathways: NAD+ -> NAD de novo biosynthesis II (from tryptophan)
Evidence: experimental
References: PMID 22404877, 19211509, 21349851, 16179340, 1900238, 3789705, 16760478, 11425472, 15978040, 9392076, 9473035, 2269430, 12584194, 11557322, 8068643, 15574419

Summary:
NAD+ and its reduced and phosphorylated derivatives are essential metabolites in all organisms and are, except for protons, water and oxygen, integrated with more biochemical reactions than any other biochemical agent [PMID 22404877]. As major players involved in energy metabolism, electron transfer and indispensable metabolic cycles the various NAD+ species have attracted much attention and generated significant research efforts in elucidating their specific roles in relevant catalyses. In addition, there is growing evidence that NAD+ species also operate in signaling pathways [PMID 19211509, 21349851]. 

In Saccharomyces cerevisiae the interconvertibility of the various NAD+ species is of utmost importance for maintaining the redox balance of the cells which, in turn determines growth efficiency and metabolite excretion [PMID 1900238]. The various pyridine nucleotides, in particular NADH cannot permeate the inner membrane of mitochondrion. For that reason direct transversal exchanges of NAD+ and reduced and/or phosphorylated derivatives from the cytosol to the mitochondria and vice versa are not possible. Moreover, yeast does not possess transhydrogenases, hence cannot directly convert NAD+ and NADPH into NADP+ and NADH [PMID 3789705]. Consequently, to ensure the availability of the required NAD+ metabolites in each organelle, yeast has developed independent sets of interconversion reactions that provide the supply of all NAD+ types through various enzymatic reactions.

In the cytoplasm two NAD kinases have been characterized that can phosphorylate NAD+. The main cytosolic NAD kinase is encoded by UTR1 [PMID 16760478, 11425472]. A second, less important NAD kinase for phosphorylation of NAD+, i.e. YEF1 has also been described and shown to compensate for the loss of UTR1 [PMID 15978040]. The deletion of both the mitochondrial POS5 (see NAD/NADP-NADH/NADPH mitochondrial interconversion) and cytosolic UTR1 is lethal in yeast and YEF1 can only compensate when POS5 still operates. These findings support the notion that the main NADH kinases of yeast, i.e. POS5 and UTR1 can partially compensate for the loss of one's respective activity [PMID 16760478]. Both UTR1 and YEF1 have been shown to exhibit NADH kinase activity as well providing the cytosolic set of enzymes with the catalytic ability to phosphorylate NADH [PMID 15978040, 16760478]. 

Various enzymatic reactions have been shown to account for the provision of the cytosol with NADPH required for biosynthetic pathways and anti-oxidant functions. The cytosolic acetaldehyde dehydrogenase encoded by ALD6 [PMID 9392076, 9473035] and the glucose-6-phosphate dehydrogenase (ZWF1) catalyzing the first step in the pentose phosphate pathway to convert β-D-glucose 6-phosphate to 6-phospho D-glucono-1,5-lactone [PMID 2269430, 12584194, 11557322] are considered as the main suppliers of NADPH. A third enzyme producing NADPH in the cytoplasm is the cytosolic NADP-dependent isocitrate dehydrogenase (IDP2) [PMID 8068643, 15574419]. It has been demonstrated that ZWF1 has overlapping functions with the isocitrate dehydrogenase (IDP2) and the acetaldehyde oxidoreductase (ALD6) indicating the compensation for the deficiency of NADPH should one of the involved reactions fail to operate [PMID 16179340].
